3-Hydroxy-octanoyl-ACPs (cpd22021) in ModelSEED biochemistry

formula C19H36N2O9PRS, charge -2; SMILES *[NH2+][C@@H](COP(=O)([O-])OCC(C)(C)[C@@H](O)C(=O)NCCC(=O)NCCSC(=O)C[C@H](O)CCCCC)C(*)=O

Synonyms: O-(S-3R-hydroxyoctanoylpantetheine-4'-phosphoryl)-L-serine residue; O-(S-3R-hydroxyoctanoylpantetheine-4'-phosphoryl)-L-serine(1-) residue; a (3R)-3-hydroxyoctanoyl-[acp]; a (R)-3-hydroxyoctanoyl-[acyl-carrier-protein]; a beta-hydroxyoctanoyl-[acp]; a beta-hydroxyoctanoyl-[acyl-carrier-protein]; an (R)-3-hydroxyoctanoyl-[acp]

MetaCyc 3-Hydroxy-octanoyl-ACPs; ChEBI 78461; BiGG 3hoctACP

Consumed in:
- 3-Hydroxy-octanoyl-ACPs <=> H2O + (2E)-Octenoyl-[acp] (rxn18936, EC 4.2.1.59)
- NADP + 3-Hydroxy-octanoyl-ACPs <=> NADPH + H+ + 3-oxooctanoyl-acp (rxn25641, EC 1.1.1.100)